SynGO synapse annotation of Dmd
GO-CAM causal activity model. Organism: Mus musculus.
Rationale: Fig.3: "Immunoreactivity of dystrophin and dystrophin isoforms was widely distributed throughout the ganglionic neurons. About 60-65% of more than 100 observed postsynaptic specializations are immunopositive (Fig. 3A,B). Although our observations were conducted at the surface of the specimens, within the range of antibody penetration, the risk of false negatives is still high, especially for structures as thin as these ganglionic postsynaptic densities, and the above percentage may represent an underestimate. Presynaptic boutons were never labelled (Fig. 3A,B).". Experimental description: "Immunolocalization of dystrophin and its isoforms by electron microscopy in normal mouse superior cervical ganglion"

Annotated activities:
1. activity of Dmd [electron microscopy, immunodetection assay: PMID 9284362]
   occurs in: postsynaptic specialization (part of superior cervical ganglion) [PMID 9284362]

Gene products: Dmd